Granulosa Cell Cancer
Organism: Homo sapiens
Source: DisGeNet, disease

Members (3):
- DICER1, FOXL2, LEPR